4-chlorobenzoyl-CoA dehalogenase
Rhea reaction RHEA:14853

Enzyme classification: EC 3.8.1.7, 4-chlorobenzoyl-CoA dehalogenase
Equation: 4-chlorobenzoyl-CoA + H2O = 4-hydroxybenzoyl-CoA + chloride + H(+)
Left side:
- 4-chlorobenzoyl-CoA [4-chlorobenzoyl-CoA(4−)]: CHEBI:57354; formula C28H35ClN7O17P3S, charge -4; SMILES CC(C)(COP(=O)([O-])OP(=O)([O-])OC[C@H]1O[C@@H](n2cnc3c(N)ncnc32)[C@H](O)[C@@H]1OP(=O)([O-])[O-])[C@@H](O)C(=O)NCCC(=O)NCCSC(=O)c1ccc(Cl)cc1
- H2O [water]: CHEBI:15377; formula H2O, charge 0; SMILES O
Right side:
- 4-hydroxybenzoyl-CoA [4-hydroxybenzoyl-CoA(4−)]: CHEBI:57356; formula C28H36N7O18P3S, charge -4; SMILES CC(C)(COP(=O)([O-])OP(=O)([O-])OC[C@H]1O[C@@H](n2cnc3c(N)ncnc32)[C@H](O)[C@@H]1OP(=O)([O-])[O-])[C@@H](O)C(=O)NCCC(=O)NCCSC(=O)c1ccc(O)cc1
- chloride: CHEBI:17996; formula Cl, charge -1; SMILES [Cl-]
- H(+) [hydron]: CHEBI:15378; formula H, charge 1; SMILES [H+]
Reaction SMILES (left to right): CC(C)(COP(=O)([O-])OP(=O)([O-])OC[C@H]1O[C@@H](N2C=NC3=C2N=CN=C3N)[C@H](O)[C@@H]1OP(=O)([O-])[O-])[C@@H](O)C(=O)NCCC(=O)NCCSC(=O)C1=CC=C(Cl)C=C1.[H]O[H]>>CC(C)(COP(=O)([O-])OP(=O)([O-])OC[C@H]1O[C@@H](N2C=NC3=C2N=CN=C3N)[C@H](O)[C@@H]1OP(=O)([O-])[O-])[C@@H](O)C(=O)NCCC(=O)NCCSC(=O)C1=CC=C(O)C=C1.[Cl-].[H+]
Status: approved, chemically balanced.
Gene Ontology function: GO:0018787 4-chlorobenzoyl-CoA dehalogenase activity
Cross-references: MetaCyc 3.8.1.7-RXN; M-CSA M0024; KEGG R04101

Enzymes curated in Swiss-Prot (3 proteins, 2 organisms):
- Arthrobacter sp: fcbB1, 4-chlorobenzoyl coenzyme A dehalogenase-1 (O85078; experimental; PMID:15068371, PMID:7918379); fcbB2, 4-chlorobenzoyl coenzyme A dehalogenase-2 (Q9LCU3; experimental; PMID:15068371, PMID:7918379)
- Pseudomonas sp. (strain CBS-3): 4-chlorobenzoyl coenzyme A dehalogenase (A5JTM5; experimental; PMID:1610806, PMID:7579994)

Literature: PMID:15068371, PMID:1610806, PMID:7918379, PMID:7579994
